FOXP1
Type: protein
Organism: Homo sapiens
Identifier: Q9H334
Protein name: Forkhead box protein P1

Curated causal relations that act on it:
1. miRNA‑22‑3p (microRNA) destabilizes FOXP1 by post transcriptional regulation.
  Evidence (PMID 39697977; Homo sapiens, HEK-293T cell): MiRNA‑22‑3p inhibits cell viability and metastasis of nasopharyngeal carcinoma by targeting FOXP1